Ortholog: nitrogen regulatory protein A
KEGG ortholog K10851
Symbol: nreA

[Pathways]
  Two-component system (map02020)
